AREL1
Type: protein
Organism: Homo sapiens
Identifier: O15033
Protein name: Apoptosis-resistant E3 ubiquitin protein ligase 1

Curated causal relations that act on it:
Ub:E2 (complex: E2 conjugating enzyme, Ubiquitin) up-regulates the activity of AREL1 by ubiquitination.
  Evidence (PMID 34199813; Homo sapiens): The ubiquitination process is mediated sequentially by three classes of enzymes consisting of a Ub-activating enzyme E1, a Ub-conjugating enzyme E2, and a Ub ligase E3. Ub is first activated by E1 in an adenosine 5′-triphosphate (ATP)-dependent manner t

GSK3B (Glycogen synthase kinase-3 beta) destabilizes AREL1 by phosphorylation at Thr783 (IAAPTHStLPTAHTC).
  Evidence (PMID 27162139): These experiments suggested that GSK3beta phosphorylation of FIEL1 is required for PIAS4 targeting, and FIEL1 residues P779 and phosphorylated T783 are both required for PIAS4 interaction  FIEL1 T783A mutant overexpression completely failed to decrease PIAS4 protein level.